MNXR193610: 3-hydroxyacyl-[acyl-carrier-protein] dehydratase

Reaction: a (3R)-3-hydroxypimeloyl-[acp] (MNXM1133885) = a 2-enoyl-pimeloyl-[acp] (MNXM1134322) + H2O (WATER)
Mass and charge balanced.
Compounds:
- a (3R)-3-hydroxypimeloyl-[acp] (MNXM1133885; metacycM:3R-hydroxy-Pimeloyl-ACPs), C21H34N3O12PS*2, charge -2, SMILES [*]N[C@@H](COP(=O)([O-])OCC(C)(C)[C@@H](O)C(=O)NCCC(=O)NCCSC(=O)C[C@H](O)CCCC(=O)[O-])C([*])=O
- a 2-enoyl-pimeloyl-[acp] (MNXM1134322; metacycM:Enoyl-Pimeloyl-ACPs), C21H32N3O11PS*2, charge -2, SMILES [*]N[C@@H](COP(=O)([O-])OCC(C)(C)[C@@H](O)C(=O)NCCC(=O)NCCSC(=O)/C=C/CCCC(=O)[O-])C([*])=O
- H2O (WATER; mnx:WATER), H2O, charge 0, SMILES [H]O[H]
EC numbers: 4.2.1.59 (3-hydroxyacyl-[acyl-carrier-protein] dehydratase)

The same reaction in each source database:
- MetaCyc RXN-22025: a (3R)-3-hydroxypimeloyl-[acp] => a 2-enoyl-pimeloyl-[acp] + H2O
